# trans-anol O-methyltransferase
KEGG ortholog K17059
Symbol: AIMT1
EC: 2.1.1.279

## Reactions catalysed
S-Adenosyl-L-methionine + Isoeugenol <=> S-Adenosyl-L-homocysteine + Methylisoeugenol (R07240)
Isochavicol + S-Adenosyl-L-methionine <=> Anethole + S-Adenosyl-L-homocysteine (R10252)

## Pathways
Phenylpropanoid biosynthesis (map00940)
Biosynthesis of secondary metabolites (map01110)

## Functional classification
Enzymes > 2. Transferases > 2.1  Transferring one-carbon groups > 2.1.1  Methyltransferases > 2.1.1.279  trans-anol O-methyltransferase

## References
Koeduka T et al. Biosynthesis of t-anethole in anise: characterization of t-anol/isoeugenol synthase and an O-methyltransferase specific for a C7-C8 propenyl side chain. Plant Physiol 149:384-94 (2009) doi:10.1104/pp.108.128066
